K(ATP) macromolecular complex (Kir6.2, Pkm2, Gapdh, Tpi1)
Organism: Rattus norvegicus
Source: CORUM 5.0

Subunits:
Gapdh
Kcnj11
Pkm
Tpi1